protein N6-(dihydrolipoyl)lysine:NAD+ oxidoreductase
KEGG reaction R08550

Equation:
[Protein]-N6-[(R)-dihydrolipoyl]-L-lysine + NAD+ <=> Protein N6-(lipoyl)lysine + NADH + H+

Compounds:
  NAD+ (C00003, C21H28N7O14P2)
  NADH (C00004, C21H29N7O14P2)
  H+ (C00080, H)
  Protein N6-(lipoyl)lysine (C16237, C8H14NOS2R)
  [Protein]-N6-[(R)-dihydrolipoyl]-L-lysine (C16832, C8H16NOS2R)

Substrate-product pairs:
  NAD+ / NADH (RC00001)
  Protein N6-(lipoyl)lysine / [Protein]-N6-[(R)-dihydrolipoyl]-L-lysine (RC00583)

Enzymes:
  dihydrolipoyl dehydrogenase (EC 1.8.1.4)

Comment:
  general reaction (see R03815 and R07618)

Cross-references:
  RHEA: 15048
